Organism: Homo sapiens

Regulation collected from pathway and interaction resources:
- FOXP3 (Forkhead box protein P3) regulates transcription of [this gene product] [HTRIdb; PMID 20554955]
- Binding partners, no direction known: KLC3 [HuRI, IntAct; PMID 25416956, 31515488]

Intercellular roles and location: intracellular

Target: BICDL2
Identifier: A1A5D9
Protein name: BICD family-like cargo adapter 2